Caption: Model Through the synthesis/secretion of soluble chemoprotective factors including IL-6, CAFs induce pancreatic cancer cell chemoresistance. High protein synthesis rate in CAFs is dependent on the robust intrinsic activation of the mTOR pathway resulting in inhibition of the protein translation inhibitor 4E-BP1. Secreted IL-6 participates in an autocrine feed-forward loop in the intrinsic activation of mTOR and subsequent high protein synthesis. CAFs express the somatostatin receptor sst1. Upon activation with the novel SOM230 somatostatin analogue (Pasireotide® Novartis) presenting a high affinity for sst1, the mTOR pathway is inhibited, resulting in reduced synthesis/secretion of chemoprotective factors including IL-6 through inhibition of mRNA translation. As consequences, the autocrine feed-forward IL-6/mTOR/protein synthesis/IL-6 loop is abrogated, and pancreatic cancer cells are re-sensitized to the apoptotic action of chemotherapies.
Paper: Pharmacological targeting of the protein synthesis mTOR/4E-BP1 pathway in cancer-associated fibroblasts abrogates pancreatic tumour chemoresistance. Camille Duluc, et al. EMBO Mol Med. 2015 Jun;7(6):735-753. PMC4459815, F8
Pathway figure: Model  Through the synthesis/secretion of soluble chemoprotective factors including IL-6, CAFs induce pancreatic cancer cell chemoresistance
